fluprostenol
Homo sapiens, Comparative Toxicogenomics Database, MeSH C006326

Fluprostenol results in increased phosphorylation of protein:
- MAPK1, MAPK3 (PMID 33486071)

Interactions in context:
- AL 8810 inhibits the reaction [fluprostenol promotes the reaction [Oxidopamine results in increased expression of GCLM mRNA]] (PMID 33486071)
- fluprostenol promotes the reaction [Oxidopamine results in increased expression of GCLM mRNA] (PMID 33486071)
- PTGFR protein affects the reaction [fluprostenol promotes the reaction [Oxidopamine results in increased expression of GCLM mRNA]] (PMID 33486071)
- AL 8810 inhibits the reaction [fluprostenol promotes the reaction [Oxidopamine results in increased expression of HMOX1 mRNA]] (PMID 33486071)
- fluprostenol promotes the reaction [Oxidopamine results in increased expression of HMOX1 mRNA] (PMID 33486071)
- PTGFR protein affects the reaction [fluprostenol promotes the reaction [Oxidopamine results in increased expression of HMOX1 mRNA]] (PMID 33486071)
- fluprostenol promotes the reaction [Oxidopamine results in increased phosphorylation of MAPK1 protein] (PMID 33486071)
- fluprostenol promotes the reaction [Oxidopamine results in increased phosphorylation of MAPK3 protein] (PMID 33486071)
- AL 8810 inhibits the reaction [fluprostenol promotes the reaction [Oxidopamine results in increased expression of NQO1 mRNA]] (PMID 33486071)
- fluprostenol promotes the reaction [Oxidopamine results in increased expression of NQO1 mRNA] (PMID 33486071)
- PTGFR protein affects the reaction [fluprostenol promotes the reaction [Oxidopamine results in increased expression of NQO1 mRNA]] (PMID 33486071)
- PTGFR protein affects the reaction [fluprostenol promotes the reaction [Oxidopamine results in increased expression of TXNRD1 mRNA]] (PMID 33486071)
- fluprostenol promotes the reaction [Oxidopamine results in increased expression of TXNRD1 mRNA] (PMID 33486071)

Effects on cell and tissue processes:
- fluprostenol inhibits the reaction [Oxidopamine results in decreased cell population proliferation], in Neurons, Cell Line, Tumor (PMID 33486071)
- AL 8810 inhibits the reaction [fluprostenol inhibits the reaction [Oxidopamine results in decreased cellular metabolic process]], in Neurons, Cell Line, Tumor (PMID 33486071)
- fluprostenol inhibits the reaction [Oxidopamine results in decreased cellular metabolic process], in Neurons, Cell Line, Tumor (PMID 33486071)
- PTGFR protein affects the reaction [fluprostenol inhibits the reaction [Oxidopamine results in decreased cellular metabolic process]], in Neurons, Cell Line, Tumor (PMID 33486071)
- AL 8810 inhibits the reaction [fluprostenol inhibits the reaction [[Oxidopamine affects reactive oxygen species metabolic process] which results in increased abundance of Reactive Oxygen Species]], in Neurons, Cell Line, Tumor, Intracellular Space (PMID 33486071)
- fluprostenol inhibits the reaction [[Oxidopamine affects reactive oxygen species metabolic process] which results in increased abundance of Reactive Oxygen Species], in Neurons, Cell Line, Tumor, Intracellular Space (PMID 33486071)
- PTGFR protein affects the reaction [fluprostenol inhibits the reaction [[Oxidopamine affects reactive oxygen species metabolic process] which results in increased abundance of Reactive Oxygen Species]], in Neurons, Cell Line, Tumor, Intracellular Space (PMID 33486071)
- AL 8810 inhibits the reaction [fluprostenol inhibits the reaction [Oxidopamine results in decreased superoxide dismutase activity]], in Neurons, Cell Line, Tumor (PMID 33486071)
- fluprostenol inhibits the reaction [Oxidopamine results in decreased superoxide dismutase activity], in Neurons, Cell Line, Tumor (PMID 33486071)
